Pathway figure: Mn deregulates Gln and Glu transporters expression and function by PKC pathway activation
Paper: Role of Astrocytes in Manganese Neurotoxicity Revisited. Tao Ke, et al. Neurochem Res. ;44(11):2449-2459. PMC7757856, Fig. 1

Caption: Mn deregulates Gln and Glu transporters expression and function by PKC pathway activation. Glu released from synaptic terminals is taken up by surrounding astrocytes via Glu transporters and converted to Gln via the reaction mediated by GS. A proportion of Gln is released into the extracellular space by Gln carriers, with a predominant role of system N. In addition to system N, release of Gln from astrocytes is mediated by transporters belonging to systems L and ASC. Extracellular Gln is taken up into GABAergic and glutamatergic neurons by the unidirectional system A transporters. Once in neurons, Gln serves as a substrate for the mitochondrial enzyme, PAG for the synthesis of Glu, which supply neurotransmission pool of Glu, or can be converted to GABA by GAD or to αKG by GDH. Excessive levels of Mn deregulates processes related to the Gln and Glu transporter expression and function by PKC pathway activation. αKG αketoglutaric acid, GABA γ-aminobutyric acid, GAD glutamate decarboxylase, GDH glutamate dehydrogenase, Gln glutamine, Glu glutamate, NAA neutral amino acids, PAG phosphate activated glutaminase, PKCα protein kinase C alpha, PKCδ protein kinase C delta, TCA tricarboxylic acid
